Caption: Hypothetical mechanism of gallic acid (GA) inhibition of aflatoxin biosynthesis in A. flavus. GA inhibits (i) the expression of creA, which leads to the downregulation of the aflatoxin (AF) cluster genes, simultaneously GA (ii) reduces the peroxisomal fatty acids β-oxidation level by diminishing the expression of farB, resulting in decreasing the aflatoxin precursor acyl-CoA pools, and (iii) increasing the NADPH level via the pentose phosphate pathway, which favors lipid synthesis over aflatoxin biosynthesis in A. flavus. PM: Plasma membrane. The orange downward arrows indicate the expression of the genes that were significantly downregulated by GA treatment, the yellow upward arrows indicate the higher activity of the pentose phosphate pathway, which leads to increasing NADPH pools. Dotted lines indicate possible connecting pathways and solid lines indicate known pathways.
Paper: The Antioxidant Gallic Acid Inhibits Aflatoxin Formation in Aspergillus flavus by Modulating Transcription Factors FarB and CreA. Xixi Zhao, et al. Toxins (Basel). 2018 Jul;10(7):270. PMC6071284, F7
Pathway figure: Hypothetical mechanism of gallic acid (GA) inhibition of aflatoxin biosynthesis in A
